# Bone morphogenetic protein receptors
Class: catalytic receptor
Family: RSTK functional heteromers
Subunits: activin A receptor type IL|activin A receptor type 1|bone morphogenetic protein receptor type IA|bone morphogenetic protein receptor type IB|activin A receptor type 2A|activin A receptor type 2B|bone morphogenetic protein receptor type 2

Ligands:
Endogenous: BMP-10 [BMP10] (agonist; human)
Endogenous: BMP-2 [BMP2] (agonist; human)
Endogenous: BMP-4 [BMP4] (agonist; human)
Endogenous: BMP-5 [BMP5] (agonist; human)
Endogenous: BMP-6 [BMP6] (agonist; human)
Endogenous: BMP-7 [BMP7] (agonist; human)
Endogenous: BMP-8A [BMP8A] (agonist; human)
Endogenous: BMP-8B [BMP8B] (agonist; human)
Endogenous: BMP-9 [GDF2] (agonist; human)

Rank order of potency: Smad1, Smad5, Smad8 (Human)